Curated chemical-gene interactions, Comparative Toxicogenomics Database
Organism: Gallus gallus

Interactions in context:
- the compound affects the reaction [Viral Vaccines affects the expression of IFNG mRNA] (PMID 17888472)

Compound: Chromium (MeSH D002857)
